Organism: Homo sapiens
Source: miRTarBase
Content: experimentally tested microRNA to target interactions; genes are those of the organism named

Repressed targets with strong evidence (1):
- DHRS3 (dehydrogenase/reductase 3): Immunocytochemistry (ICC), Luciferase reporter assay, qRT-PCR, Western blotting (site GACCCCCACAGGGAGGCAGGAAA); PMID 33902658

Weak evidence from HITS-CLIP, PMID 19536157 (18):
ABCD2 C8A CYB5R4 DHODH IDH2 KRTAP4-9 MBOAT2 MTRF1L PDLIM5 PLEKHM2 RAD54L2 SRF TENT5A TFRC TRAF7 WDR33 WDR82P1 ZFP36L1

Weak evidence from HITS-CLIP, PMID 23313552 (1):
- ACACA (acetyl-CoA carboxylase alpha)

Weak evidence from HITS-CLIP, PMID 23706177 (1):
- SAR1A (secretion associated Ras related GTPase 1A)

Weak evidence from HITS-CLIP, PMID 23824327 (46):
ABCB11, ACTR2, AHCY, ARF6, ARSL, BNC2, CDH13, CISD3, CPT1B, CXCR5, CYP2U1, EXOC7, FBXO31, FGF19, GALNT6, GP2, HOXB5, IRAK4, KPNA5, LILRA2, LRRFIP1, LRRTM2, MFSD6, MICA, OTOG,
PAG1, PCDHA4, PIP4P2, PSMC1, RAB3IP, RANBP2, RBM20, RIOK3, SASH1, SLC6A20, SP4, SPA17, STARD5, SYK, SYT7, TENT5C, THSD7A, TXLNB, UFM1, VMA22, ZNF486

Weak evidence from HITS-CLIP, PMID 27418678 (1):
- MAPRE2 (microtubule associated protein RP/EB family member 2)

Weak evidence from HITS-CLIP, PMID 28735896 (1):
- SLX4 (SLX4 structure-specific endonuclease subunit)

Weak evidence from PAR-CLIP, PMID 20371350 (9):
- LARP1 (La ribonucleoprotein 1, translational regulator)
- MRPL19 (mitochondrial ribosomal protein L19)
- DUSP3 (dual specificity phosphatase 3)
- DLC1 (DLC1 Rho GTPase activating protein)
- FEN1 (flap structure-specific endonuclease 1)
- CDC27 (cell division cycle 27)
- ZWINT (ZW10 interacting kinetochore protein)
- EXOC8 (exocyst complex component 8)
- MKI67 (marker of proliferation Ki-67)

Weak evidence from PAR-CLIP, PMID 21572407 (6):
ENPP4, GATA6, MESD, RHOC, TNRC6C, ZNF138

Weak evidence from PAR-CLIP, PMID 22012620 (6):
B3GALT5, CCND2, DNAJC10, HES2, NLN, ZNF253

Weak evidence from PAR-CLIP, PMID 22100165 (1):
- FPR2 (formyl peptide receptor 2)

Weak evidence from PAR-CLIP, PMID 22291592 (1):
- SLC13A4 (solute carrier family 13 member 4)

Weak evidence from PAR-CLIP, PMID 23446348 (2):
- DSE (dermatan sulfate epimerase)
- DCK (deoxycytidine kinase)

Weak evidence from PAR-CLIP, PMID 23592263 (2):
RAB15, BBC3

Weak evidence from PAR-CLIP, PMID 24398324 (1):
PRX

Weak evidence from PAR-CLIP, PMID 26701625 (7):
- NUCKS1 (nuclear casein kinase and cyclin dependent kinase substrate 1)
- GANAB (glucosidase II alpha subunit)
- SLIT3 (slit guidance ligand 3)
- PBX1 (PBX homeobox 1)
- SLC16A3 (solute carrier family 16 member 3)
- LMNB2 (lamin B2)
- GEM (GTP binding protein overexpressed in skeletal muscle)

Weak evidence from PAR-CLIP, PMID 27292025 (2):
- ADD1 (adducin 1)
- ZNF217 (zinc finger protein 217)

microRNA: hsa-miR-3074-5p
